Reaction: CO2 + phenol = H(+) + salicylate
Mass and charge balanced.
Compounds:
- CO2 (MNXM13; chebi:16526), CO2, charge 0, SMILES O=C=O
- phenol (MNXM320; chebi:15882), C6H6O, charge 0, SMILES OC1=CC=CC=C1
- H(+) (MNXM1; mnx:PROTON), H, charge 1, SMILES [H+]
- salicylate (MNXM730078; chebi:30762), C7H5O3, charge -1, SMILES O=C([O-])C1=C(O)C=CC=C1

The same reaction in each source database:
- KEGG: Salicylate <=> Phenol + CO2
- MetaCyc: salicylate + H+ => phenol + CO2
- Rhea: salicylate + H(+) = phenol + CO2
- ModelSEED: H+ + SALC = CO2 + Phenol

Names: salicylate carboxy-lyase; R09539; Scd; salicylate decarboxylase; salicylic acid decarboxylase
EC numbers: 4.1.1.91 (salicylate decarboxylase)
Source identifiers: KEGG R09539, MetaCyc RXN-11736, Rhea 30703, ModelSEED rxn16381
MetaNetX MNXR112958
